cytidine 5'-{[hydroxy(2-hydroxyethyl)phosphonoyl]phosphate} + methylcob(III)alamin + S-adenosyl-L-methionine = cytidine 5'-({hydroxy[(S)-2-hydroxypropyl]phosphonoyl}phosphate) + cob(III)alamin + 5'-deoxyadenosine + L-methionine
Rhea reaction RHEA:81883

Left side:
- cytidine 5'-{[hydroxy(2-hydroxyethyl)phosphonoyl]phosphate} [cytidine 5'-{[hydroxy(2-hydroxyethyl)phosphonoyl]phosphate}(2−)]: CHEBI:142876; formula C11H17N3O11P2, charge -2; SMILES Nc1ccn([C@@H]2O[C@H](COP(=O)([O-])OP(=O)([O-])CCO)[C@@H](O)[C@H]2O)c(=O)n1
- methylcob(III)alamin [methylcobalamin]: CHEBI:28115; formula C63H91CoN13O14P, charge 0; SMILES CC1=C2N3[C@@H]4[C@H](CC(N)=O)[C@@]2(C)CCC(=O)NC[C@@H](C)OP(=O)([O-])O[C@H]2[C@@H](O)[C@H](O[C@@H]2CO)n2c[n+](c5cc(C)c(C)cc52)[Co-3]325(C)[N+]3=C1[C@@H](CCC(N)=O)C(C)(C)C3=CC1=[N+]2C(=C(C)C2=[N+]5[C@]4(C)[C@@](C)(CC(N)=O)[C@@H]2CCC(N)=O)[C@@](C)(CC(N)=O)[C@@H]1CCC(N)=O
- S-adenosyl-L-methionine [S-adenosyl-L-methionine zwitterion]: CHEBI:59789; formula C15H23N6O5S, charge 1; SMILES C[S+](CC[C@H]([NH3+])C(=O)[O-])C[C@H]1O[C@@H](n2cnc3c(N)ncnc32)[C@H](O)[C@@H]1O
Right side:
- cytidine 5'-({hydroxy[(S)-2-hydroxypropyl]phosphonoyl}phosphate) [cytidine 5'-({hydroxy[(S)-2-hydroxypropyl]phosphonoyl}phosphate)(2−)]: CHEBI:142877; formula C12H19N3O11P2, charge -2; SMILES C[C@H](O)CP(=O)([O-])OP(=O)([O-])OC[C@H]1O[C@@H](n2ccc(N)nc2=O)[C@H](O)[C@@H]1O
- cob(III)alamin: CHEBI:28911; formula C62H88CoN13O14P, charge 1; SMILES CC1=C2N3[C@@H]4[C@H](CC(N)=O)[C@@]2(C)CCC(=O)NC[C@@H](C)OP(=O)([O-])O[C@H]2[C@@H](O)[C@H](O[C@@H]2CO)n2c[n+](c5cc(C)c(C)cc52)[Co-2]325[N+]3=C1[C@@H](CCC(N)=O)C(C)(C)C3=CC1=[N+]2C(=C(C)C2=[N+]5[C@]4(C)[C@@](C)(CC(N)=O)[C@@H]2CCC(N)=O)[C@@](C)(CC(N)=O)[C@@H]1CCC(N)=O
- 5'-deoxyadenosine: CHEBI:17319; formula C10H13N5O3, charge 0; SMILES C[C@H]1O[C@@H](n2cnc3c(N)ncnc32)[C@H](O)[C@@H]1O
- L-methionine [L-methionine zwitterion]: CHEBI:57844; formula C5H11NO2S, charge 0; SMILES CSCC[C@H]([NH3+])C(=O)[O-]
Reaction SMILES (left to right): NC1=NC(=O)N([C@@H]2O[C@H](COP(=O)([O-])OP(=O)([O-])CCO)[C@@H](O)[C@H]2O)C=C1.[H][C@]12[C@H](CC(N)=O)[C@@]3(C)CCC(=O)NC[C@@H](C)OP(=O)([O-])O[C@H]4[C@@H](O)[C@H](O[C@@H]4CO)N4/C=[N+](\C5=CC(C)=C(C)C=C54)[Co-3]456(C)N1C3=C(C)C1=[N+]4/C(=C\C3=[N+]5/C(=C(/C)C4=[N+]6[C@]2(C)[C@@](C)(CC(N)=O)[C@@H]4CCC(N)=O)[C@@](C)(CC(N)=O)[C@@H]3CCC(N)=O)C(C)(C)[C@@H]1CCC(N)=O.C[S+](CC[C@H]([NH3+])C(=O)[O-])C[C@H]1O[C@@H](N2C=NC3=C2N=CN=C3N)[C@H](O)[C@@H]1O>>C[C@H](O)CP(=O)([O-])OP(=O)([O-])OC[C@H]1O[C@@H](N2C=CC(N)=NC2=O)[C@H](O)[C@@H]1O.[H][C@]12[C@H](CC(N)=O)[C@@]3(C)CCC(=O)NC[C@@H](C)OP(=O)([O-])O[C@H]4[C@@H](O)[C@H](O[C@@H]4CO)N4/C=[N+](\C5=CC(C)=C(C)C=C54)[Co-2]456N1/C3=C(/C)C1=[N+]4/C(=C\C3=[N+]5/C(=C(/C)C4=[N+]6[C@]2(C)[C@@](C)(CC(N)=O)[C@@H]4CCC(N)=O)[C@@](C)(CC(N)=O)[C@@H]3CCC(N)=O)C(C)(C)[C@@H]1CCC(N)=O.C[C@H]1O[C@@H](N2C=NC3=C(N)N=CN=C32)[C@H](O)[C@@H]1O.CSCC[C@H]([NH3+])C(=O)[O-]
Status: approved, chemically balanced.
Cross-references: MetaCyc RXN-23825
Comment: RHEA:81883 part of RHEA:59072

Literature: PMID:17220970, PMID:29345912, PMID:24370735, PMID:28678474, PMID:29966085
